nrxn2a (ZFIN:ZDB-GENE-070206-5)
Organism: Danio rerio
Type: Gene Ontology causal activity model

Annotated activities:
- nrxn2a acts causally upstream of or within motor neuron axon guidance [PMID 24218366]
- nrxn2a acts causally upstream of or within chemical synaptic transmission [PMID 24218366]